EC 1.13.11.89: (hydroxymethyl)phosphonate dioxygenase

Reaction catalysed:
- hydroxymethylphosphonate + O2 = formate + phosphate + 2 H(+)
Comments:
- Requires iron(II).
- The enzyme, characterized from the marine bacterium Gimesia maris, participates in a (methyl)phosphonate degradation pathway.
- It also has the activity of EC 1.13.11.78.
Class: Oxidoreductases (EC 1.-.-.-) > Acting on single donors with incorporation of molecular oxygen (oxygenases). The oxygen incorporated need not be derived from O2 (EC 1.13.-.-) > With incorporation of two atoms of oxygen (EC 1.13.11.-)
Rhea reactions: hydroxymethylphosphonate + O2 = formate + phosphate + 2 H(+) (RHEA:60000)
Cofactors recorded on its proteins: Fe(2+) (1)

Swiss-Prot proteins (1 in 1 organisms):
- Gimesia maris (strain ATCC 29201 / DSM 8797 / 534-30) (Planctomyces maris): phnZ1 (P0DX12)
